Pathway: NAD(+) biosynthesis
Organism: Podospora anserina (strain S / ATCC MYA-4624 / DSM 980 / FGSC 10383) (Pleurage anserina)

Class: Cofactor biosynthesis

Sub-pathway: quinolinate from L-kynurenine
Step 3 of 3: 3-hydroxyanthranilate 3,4-dioxygenase, gene BNA1 (Pa_1_4230), UniProt B2AAJ5, EC 1.13.11.6
  3-hydroxyanthranilate + O2 = (2Z,4Z)-2-amino-3-carboxymuconate 6-semialdehyde [RHEA:17953]
  Cofactors: Fe(2+)
  Location: Cytoplasm
  Evidence for the pathway: by sequence model
